Reaction: H2O + O2 + Methylspermidine <-> H2O2 + 4-Aminobutanal + Methyl-1,3-diaminopropane (SABIO-RK)

Homo sapiens: polyamine oxidase (propane-1,3-diamine-forming) (EC 1.5.3.14), PAOX (Q6QHF9). Source: Metabolic stability of alpha-methylated polyamine derivatives and their use as substitutes for the natural polyamines (PMID 15611107).
  - O2 + H2O + Methylspermidine => Methyl-1,3-diaminopropane + 4-Aminobutanal + H2O2; tissue liver; recombinant; pH 9.5, 37 °C; concentration(Methylspermidine) 1e-05 to 0.001 M, Km(Methylspermidine) 1.6e-05 M, Vmax 2.333e-06 mol s^-1 g^-1